Elongation of very long chain fatty acids protein 5 (gene ELOVL5, UniProt Q9NYP7, HMDBP11728, locus 6p21.1-p12.1); also called 3-keto acyl-CoA synthase ELOVL5, ELOVL fatty acid elongase 5, Fatty acid elongase 1, Very-long-chain 3-oxoacyl-CoA synthase 5, ELOVL FA elongase 5, hELO1

Organism: Homo sapiens
EC: 2.3.1.199
Specific function: Condensing enzyme that catalyzes the synthesis of monounsaturated and of polyunsaturated very long chain fatty acids Acts specifically toward polyunsaturated acyl-CoA with the higher activity toward C18:3(n-6) acyl-CoA.

Reactions
A very-long-chain acyl-CoA+Malonyl-CoA = Coenzyme A+a very-long-chain 3-oxoacyl-CoA+CO(2) (experimental data)
Malonyl-CoA+Acyl-CoA = 3-Oxoacyl-CoA+Coenzyme A+Carbon dioxide (experimental data; R09419)

Pathways
alpha-Linolenic acid metabolism (map00592); Biosynthesis of unsaturated fatty acids (map01040); Fatty acid elongation (map00062)

Associated metabolites
Malonyl-CoA; Coenzyme A; Carbon dioxide

Gene Ontology
Biological process: linoleic acid metabolic process; fatty acid elongation, polyunsaturated fatty acid; very long-chain fatty acid biosynthetic process; fatty acid elongation, monounsaturated fatty acid; alpha-linolenic acid metabolic process; triglyceride biosynthetic process; long-chain fatty-acyl-CoA biosynthetic process
Cellular component: integral to membrane; endoplasmic reticulum membrane
Molecular function: fatty acid elongase activity